HOXD12 (homeobox D12)
Homo sapiens, CollecTRI

Content: signed transcription factor to target gene interactions collected from curated and text-mined resources

Targets with no sign in the literature, counted as activated by default (1):
- SHH (sonic hedgehog signaling molecule): ExTRI; PMID 9409670
